GJB3
Organism: Homo sapiens
Protein name: Gap junction beta-3 protein

Ligands in cell-cell communication lists:
- Calcium: listed by MEBOCOST; metabolite channel
- GJB3 (Gap junction beta-3 protein): listed by NeuronChatDB; Gap junction protein
- Octanol: listed by MetaLinksDB; metabolite inhibition